# Argyrolobine
KEGG compound C10754

## Properties
* Formula: C15H22N2O2
* Exact mass: 262.1681
* Mol weight: 262.3474

## Classification
* Phytochemical compounds > Alkaloids > Alkaloids derived from lysine > Quinolizidine alkaloids

## Cross-references
* CAS: 6871-18-7
* PubChem: 12937
* ChEBI: 2820
* KNApSAcK: C00002211
* 3DMET: B05476
* NIKKAJI: J2.783.606B
